Pathway figure: Schematic showing the numerous cellular events which are altered by viral proteins in transformed cells (see key bottom right corner)
Paper: Cancer Treatment Goes Viral: Using Viral Proteins to Induce Tumour-Specific Cell Death. Jasmine Wyatt, et al. Cancers (Basel). 2019 Dec;11(12):1975. PMC6966515, F2
Text mining of the figure suggests these Homo sapiens genes: FADD, CDC42, RHO, MTOR, APC, CDC20

Caption: Schematic showing the numerous cellular events which are altered by viral proteins in transformed cells (see key bottom right corner). All tumour-selective viral proteins undergo PTM’s in the form of phosphorylation to become active. This occurs by kinases which may be upregulated in cancer, however the exact kinases may vary between cell-type. Proteins can freely translocate between the nucleus and the cytoplasm via the nuclear localisation and export sequences they all contain. PTM may impair this nuclear transport (evidence shown at least for Apoptin which builds up in the nucleus of cancer cells). Viral proteins can multimerise although it is unclear whether this happens in specific cellular compartments. The figure uses apoptin as an example, which tends to multimerise in the nucleus where it accumulates in aggregates. Components of the parallel apoptosis pathways (intrinsic and extrinsic) can be activated by most of the viral proteins discussed. Collectively though, they all result in some form of caspase activation which typically results in downstream activation of convergent pathways leading to apoptosis. Uniquely, Apoptin can promote the abnormal translocation of Nur77 from the nucleus to the mitochondria, leading to MOMP and thus activation of the intrinsic cell death pathway. Non-canonical modes of cell death may also appear in different forms, which can be altered by viral proteins and will naturally feed into the classical apoptosis pathways further downstream. This includes perturbations of the cell cycle, which could occur when some viral proteins interact with the APC/C. These proteins can all also promote cytoskeleton remodelling through interactions with different family members of Rho GTPases, as well as disrupting/activating growth factor signalling pathways. Overall, the landscape of tumour-selective cell death induced by these viral proteins is extremely complex and probably does not occur through a signal pathway, instead occurring through the activation and crosstalk of multiple intricate pathways.
